# (Gal)2 (Galf)1 (Glc)1 (Neu5Ac)1 (Cer)1
KEGG glycan G05278

Properties
  Mass: 939.8 (Cer)
  Composition: (Gal)2 (Galf)1 (Glc)1 (Neu5Ac)1 (Cer)1

Cross-references
  CCSD
  GlyTouCan: G73726HB
  JCGGDB: JCGG-STR002129
